Pathway figure: Identification of protein changes in the blood plasma of lung cancer patients subjected to chemotherapy using a 2D-DIGE approach
Paper: Identification of protein changes in the blood plasma of lung cancer patients subjected to chemotherapy using a 2D-DIGE approach. Andrzej Ciereszko, et al. PLoS One. 2019;14(10):e0223840. PMC6797170, Fig 8

Caption: Red proteins are upregulated in cancer patients, green proteins are downregulated in cancer patients. White proteins were not identified in our proteomics study, but were incorporated as part of the network.
